# D-glucose-6-phosphate phosphohydrolase
KEGG reaction R00303

## Equation
D-Glucose 6-phosphate + H2O <=> D-Glucose + Orthophosphate

## Compounds
H2O (C00001, H2O)
Orthophosphate (C00009, H3PO4)
D-Glucose (C00031, C6H12O6)
D-Glucose 6-phosphate (C00092, C6H13O9P)

## Substrate-product pairs
D-Glucose / D-Glucose 6-phosphate (RC00017)

## Pathways
Starch and sucrose metabolism (map00500)
Metabolic pathways (map01100)
Biosynthesis of secondary metabolites (map01110)

## Enzymes
sugar-terminal-phosphatase (EC 3.1.3.58)
glucose-6-phosphatase (EC 3.1.3.9)

## Orthologs
glucose-6-phosphatase (G6PC, K01084): human G6PC1, G6PC2, G6PC3

## Cross-references
RHEA: 16692
